Dhcr24, 24-dehydrocholesterol reductase (Mus musculus)
======================================================

Lipid-related gene in the LIPID MAPS Proteome Database (LMP006565). Gene ID 74754. UniProt Q8VCH6.

Synonyms: 2310076D10Rik; 5830417J06Rik; mKIAA0018
Alternate names: delta(24)-sterol reductase; seladin-1; 3-beta-hydroxysterol delta-24 reductase; 3-beta-hydroxysterol delta-24-reductase
Map Location: 4 C7 4
EC Number: 1.3.1.72
Catalytic Activity: 5-alpha-cholest-7-en-3-beta-ol + NADP(+) = 5- alpha-cholesta-7,24-dien-3-beta-ol + NADPH.
Cofactor: Name=FAD; Xref=ChEBI:CHEBI:57692; Evidence={ECO:0000250};
Function: Catalyzes the reduction of the delta-24 double bond of sterol intermediates. {ECO:0000250}.
Pathway: Steroid biosynthesis; cholesterol biosynthesis.
Similarity: Belongs to the FAD-binding oxidoreductase/transferase type 4 family. {ECO:0000305}.
Similarity: Contains 1 FAD-binding PCMH-type domain. {ECO:0000255 PROSITE-ProRule:PRU00718}.
Subcellular Location: Endoplasmic reticulum membrane {ECO:0000250}; Single-pass membrane protein {ECO:0000250}. Golgi apparatus membrane {ECO:0000250}; Single-pass membrane protein {ECO:0000250}.
KEGG pathways: Steroid biosynthesis
Reactome pathways: Cholesterol biosynthesis
GO function: UDP-N-acetylmuramate dehydrogenase activity (IEA); delta24-sterol reductase activity (IEA); enzyme binding (ISS); flavin adenine dinucleotide binding (IEA); oxidoreductase activity, acting on the CH-CH group of donors, NAD or NADP as acceptor (ISO); peptide antigen binding (ISS)
GO process: Ras protein signal transduction (IEA); amyloid precursor protein catabolic process (IMP); cholesterol biosynthetic process (IMP); cholesterol metabolic process (IMP); male genitalia development (IMP); membrane organization (IMP); negative regulation of apoptotic process (ISS); negative regulation of cell proliferation (IEA); negative regulation of cysteine-type endopeptidase activity involved in apoptotic process (ISS); plasminogen activation (IMP); protein localization (IMP); response to hormone (IEA); response to oxidative stress (ISS); skin development (IMP); sterol metabolic process (IMP); tissue development (ISS)
GO component: Golgi apparatus (IEA); cytoskeleton (IEA); cytosol (IEA); endoplasmic reticulum (ISS); integral component of membrane (IEA); nucleus (ISS)
Domains: CO dehydrogenase flavoprotein-like, FAD-binding, subdomain 2; FAD linked oxidase, N-terminal; FAD-binding, type 2